Iron-sulfur cluster biosynthesis in Rickettsia rickettsii (strain Iowa)

Class: Cofactor biosynthesis

Member: Cysteine desulfurase IscS, gene iscS (RrIowa_0868), UniProt B0BXX6, EC 2.8.1.7
  (sulfur carrier)-H + L-cysteine = (sulfur carrier)-SH + L-alanine [RHEA:43892]
  Cofactors: pyridoxal 5'-phosphate
  Location: Cytoplasm
  Evidence for the pathway: by sequence model
